AraQ regulon
Bifidobacterium dentium Bd1, RegPrecise 3

Biological process: Central carbohydrate metabolism; Arabinose utilization; Arabinose oligosaccharide utilization
Regulator family: LacI
Regulator locus tag: BDP_1926
Regulog: AraQ - Bifidobacteriaceae
Regulator type: Transcription factor
Size: 12 genes in 9 operons
Method: comparative genomics reconstruction; positions are relative to the first gene's start codon

Regulated operons:
Operon eno
  Site: GTATGTGAGCGTTCACATGA at -106 (score 5.5)
  eno (BDP_0870): Enolase (EC 4.2.1.11)
Operon araQ
  Site: GCCTGTTAGCGCTAACTGAA at -75 (score 5.1)
  araQ (BDP_1926): Transcriptional regulator of central carbohydrate metabolism, LacI family
Operon araB-araD-araA
  Sites: AATAGTGAGCGTTAACAGTG at -81 (score 5.3); AACAGTGAGCGCTAACATTC at -68 (score 5.5)
  araB (BDP_1924): Ribulokinase (EC 2.7.1.16)
  araD (BDP_1923): L-ribulose-5-phosphate 4-epimerase (EC 5.1.3.4)
  araA (BDP_1922): L-arabinose isomerase (EC 5.3.1.4)
Operon maa
  Site: TTGCGTGAACGCTCACAACA at -49 (score 5.5)
  maa (BDP_0569): Maltose O-acetyltransferase (EC 2.3.1.79)
Operon galM
  Site: GACCGTTAGCGGTAACAACC at -56 (score 4.8)
  galM (BDP_1518): Aldose 1-epimerase (EC 5.1.3.3)
Operon tkt-tal
  Site: CATTGTGAACGCTAACAGAA at -157 (score 5.7)
  tkt (BDP_1145): Transketolase (EC 2.2.1.1)
  tal (BDP_1144): Transaldolase (EC 2.2.1.2)
Operon gap
  Site: CATTGTGAGCGTTCACGGAA at -156 (score 5.5)
  gap (BDP_1514): NAD-dependent glyceraldehyde-3-phosphate dehydrogenase (EC 1.2.1.12)
Operon ldh
  Site: GTTTGTGAGCGCTCACATCA at -162 (score 6.1)
  ldh (BDP_1558): L-lactate dehydrogenase (EC 1.1.1.27)
Operon pyk
  Site: AAATGTGAGCGCTCACAACA at -126 (score 6.2)
  pyk (BDP_0904): Pyruvate kinase (EC 2.7.1.40)
